MNXR167844: reaction in the MetaNetX namespace

Reaction: 2,3-didodecanoyl-sn-glycerol (MNXM104337) + H(+) (MNXM1) + dodecanoate (MNXM402) = tridodecanoylglycerol (MNXM84089) + H2O (WATER)
Mass and charge balanced.
Compounds:
- 2,3-didodecanoyl-sn-glycerol (MNXM104337; chebi:77390), C27H52O5, charge 0, SMILES CCCCCCCCCCCC(=O)OC[C@@H](CO)OC(=O)CCCCCCCCCCC
- H(+) (MNXM1; mnx:PROTON), H, charge 1, SMILES [H+]
- dodecanoate (MNXM402; chebi:18262), C12H23O2, charge -1, SMILES CCCCCCCCCCCC(=O)[O-]
- tridodecanoylglycerol (MNXM84089; chebi:77389), C39H74O6, charge 0, SMILES CCCCCCCCCCCC(=O)OCC(COC(=O)CCCCCCCCCCC)OC(=O)CCCCCCCCCCC
- H2O (WATER; mnx:WATER), H2O, charge 0, SMILES [H]O[H]

The same reaction in each source database:
- Rhea 40619: tridodecanoylglycerol + H2O = 2,3-didodecanoyl-sn-glycerol + dodecanoate + H(+)
